Reaction: UDP (MNXM1102128) + CDP (MNXM1102191) = CTP (MNXM1103718) + UMP (MNXM1104823)
Mass and charge balanced.
Compounds:
- UDP (MNXM1102128; chebi:58223), C9H11N2O12P2, charge -3, SMILES O=C1C=CN([C@@H]2O[C@H](COP(=O)([O-])OP(=O)([O-])[O-])[C@@H](O)[C@H]2O)C(=O)N1
- CDP (MNXM1102191; chebi:58069), C9H12N3O11P2, charge -3, SMILES NC1=NC(=O)N([C@@H]2O[C@H](COP(=O)([O-])OP(=O)([O-])[O-])[C@@H](O)[C@H]2O)C=C1
- CTP (MNXM1103718; chebi:37563), C9H12N3O14P3, charge -4, SMILES NC1=NC(=O)N([C@@H]2O[C@H](COP(=O)([O-])OP(=O)([O-])OP(=O)([O-])[O-])[C@@H](O)[C@H]2O)C=C1
- UMP (MNXM1104823; chebi:57865), C9H11N2O9P, charge -2, SMILES O=C1C=CN([C@@H]2O[C@H](COP(=O)([O-])[O-])[C@@H](O)[C@H]2O)C(=O)N1

The same reaction in each source database:
- BiGG: CDP C9H12N3O11P2 + UDP C9H11N2O12P2 = CTP C9H12N3O14P3 + UMP C9H11N2O9P
- BiGG: CDP C9H12N3O11P2 + UDP C9H11N2O12P2 = UMP C9H11N2O9P + CTP C9H12N3O14P3
- VMH: CTP + UMP => UDP + CDP
- VMH: CTP + UMP => CDP + UDP

Names: UMP kinase (CTP); UMP kinase (CTP),nuclear

Source identifiers: BiGG UMPK2, BiGG UMPK2n, VMH UMPK2, VMH UMPK2n
MetaNetX MNXR105119
